PLEKHM1 (Homo sapiens): relations recorded in Comparative Toxicogenomics Database

PLEKHM1 is affected by 2,3,7,8-tetrachlorodibenzodioxine [PMID 21632981]; Arsenic [PMID 32525701]; Lactic Acid [PMID 30851411]; N(alpha)-methyl-L-tryptophan [PMID 31054353]; aflatoxin B1 [PMID 30157460]; aristolochic acid A [PMID 33212167]; benzene [PMID 19162166]; cobalt dichloride [PMID 19320972]; copper(II) sulfate [PMID 19549813]; cyclosporin A [PMID 25562108]; dicrotophos [PMID 28302478]; diethyl maleate [PMID 33545341]; folic acid [PMID 21867686]; ozone [PMID 35430440]; paracetamol [PMID 21420995, 33387578]; quercetin [PMID 21632981]; sunitinib [PMID 31533062]; temozolomide [PMID 31758290]; urethane [PMID 28818685]; valproic acid [PMID 29154799].